SFXN5
Organism: Homo sapiens
Identifier: Q8TD22
Protein name: Sideroflexin-5

Regulation collected from pathway and interaction resources:
- E2F4 (Transcription factor E2F4) regulates transcription of SFXN5 [ARACNe-GTEx, HTRIdb, PAZAR, ReMap, DoRothEA confidence B; PMID 17531812]
- Binding partners, no direction known: ERGIC3 [HINT, HuRI, IntAct; PMID 33961781, 32296183]

Intercellular roles and location: intracellular, receptor, transmembrane